hirsutanes biosynthetic gene cluster (FunBGCs FBGC00781)

Organism: Stereum hirsutum FP-91666 SS1

Genes, in cluster order
- hirA (STEHIDRAFT_53380; XP_007301558.1; 841 aa, -): terpene synthase/HMG-CoA synthase HirA
- hirB (STEHIDRAFT_138057; XP_007301849.1; 123 aa, -): dehydratase HirB
- hirC (STEHIDRAFT_154619; XP_007301850.1; 530 aa, +): cytochrome P450 monooxygenase HirC
- hirD (STEHIDRAFT_75693; XP_007301601.1; 309 aa, +): short-chain dehydrogenase/reductase HirD
- hirE (STEHIDRAFT_75699; XP_007301602.1; 541 aa, -): cytochrome P450 monooxygenase HirE
- hirF (STEHIDRAFT_119691; XP_007301851.1; 531 aa, +): cytochrome P450 monooxygenase HirF
- hirG (STEHIDRAFT_145717; XP_007301852.1; 517 aa, -): cytochrome P450 monooxygenase HirG
- hirH (STEHIDRAFT_75716; XP_007301603.1; 585 aa, +): FAD-linked oxidoreductase HirH
- hirI (STEHIDRAFT_109229; XP_007301853.1; 544 aa, -): major facilitator superfamily transporter HirI
- hirJ (STEHIDRAFT_119694; XP_007301854.1; 289 aa, +): short-chain dehydrogenase/reductase HirJ

References: PMID 29625976